MNXR150743: 5-nitrosalicylate:oxygen 1,2-oxidoreductase (decyclizing)

Reaction: H(+) (MNXM1) + 4-nitro-6-oxohepta-2,4-dienedioate (MNXM741686) = 5-nitrosalicylate (MNXM5019) + O2 (MNXM735438)
Mass and charge balanced.
Compounds:
- H(+) (MNXM1; mnx:PROTON), H, charge 1, SMILES [H+]
- 4-nitro-6-oxohepta-2,4-dienedioate (MNXM741686; chebi:66945), C7H3NO7, charge -2, SMILES O=C([O-])/C=C/C(=C\C(=O)C(=O)[O-])[N+](=O)[O-]
- 5-nitrosalicylate (MNXM5019; chebi:61268), C7H4NO5, charge -1, SMILES O=C([O-])C1=CC([N+](=O)[O-])=CC=C1O
- O2 (MNXM735438; chebi:15379), O2, charge 0, SMILES O=O
EC numbers: 1.13.11.64 (5-nitrosalicylate dioxygenase)

The same reaction in each source database:
- KEGG R10110 (5-nitrosalicylate:oxygen 1,2-oxidoreductase (decyclizing)): 5-Nitrosalicylate + Oxygen <=> 4-Nitro-6-oxohepta-2,4-dienedioate
- Rhea 34231: 5-nitrosalicylate + O2 = 4-nitro-6-oxohepta-2,4-dienedioate + H(+)
- ModelSEED rxn40010 (5-nitrosalicylate:oxygen 1,2-oxidoreductase (decyclizing)): O2 + 5-Nitrosalicylate = H+ + 4-Nitro-6-oxohepta-2,4-dienedioate
